Sokeikakketsuto
KEGG drug D07001

Properties:
- Component: Peony root, Rehmannia root, Cnidium rhizome, Japanese angelica root, Peach kernel, Poria sclerotium, Achyranthes root, Citrus unshiu peel, Sinomenium stem, Japanese gentian, Clematis root, Notopterygium, Ginger, Glycyrrhiza, Angelica dahurica root, (Atractylodes rhizome | Atractylodes lancea rhizome), (Glehnia root | Saposhnikovia root)

Efficacy:
- Analgesic, Anti-inflammatory

Classification:
- Therapeutic category of drugs in Japan > 5  Crude drugs and Chinese medicine formulations > 52  Traditional Chinese medicines > 520  Traditional Chinese medicines > 5200  Traditional Chinese medicines
- Classification of Japanese OTC drugs > Agents for nervous and sensory systems > 03 Antipyretic analgesic agents
- Classification of Japanese OTC drugs > Agents for nervous and sensory systems > 08 Other drugs for nervous and sensory organs
- Classification of Japanese OTC drugs > Kampo preparations > 78 Kampo formulas (210 formulas)
- Risk category of Japanese OTC drugs > Second-class OTC drugs > TCM formulas > Sokeikakketsuto
- Traditional Chinese Medicine in Japan > Formulas > Formulas for blood > Formulas for removing blood stasis
- Traditional Chinese Medicine in Japan > Formulas > Formulas for dampness > Antirheumatic formulas

Comment:
- Therapeutic category: 5200
- Product: D07001<JP>

Cross-references:
- PubChem: 51091343
